2-deoxy-D-ribose 1-phosphate degradation in Streptococcus gordonii (strain Challis / ATCC 35105 / BCRC 15272 / CH1 / DL1 / V288)

Class: Carbohydrate degradation

Sub-pathway: D-glyceraldehyde 3-phosphate and acetaldehyde from 2-deoxy-alpha-D-ribose 1-phosphate
Step 1 of 2: Phosphopentomutase, gene deoB (SGO_1264), UniProt A8AXN8, EC 5.4.2.7
  2-deoxy-alpha-D-ribose 1-phosphate = 2-deoxy-D-ribose 5-phosphate [RHEA:27658]
  alpha-D-ribose 1-phosphate = D-ribose 5-phosphate [RHEA:18793]
  Cofactors: Mn(2+)
  Location: Cytoplasm
  Function: Isomerase that catalyzes the conversion of deoxy-ribose 1-phosphate (dRib-1-P) and ribose 1-phosphate (Rib-1-P) to deoxy-ribose 5-phosphate (dRib-5-P) and ribose 5-phosphate (Rib-5-P), respectively.
  Evidence for the pathway: by sequence model
Step 2 of 2: Deoxyribose-phosphate aldolase, gene deoC (SGO_1080), UniProt A8AX59, EC 4.1.2.4
  2-deoxy-D-ribose 5-phosphate = D-glyceraldehyde 3-phosphate + acetaldehyde [RHEA:12821]
  Location: Cytoplasm
  Evidence for the pathway: by sequence model
